CTSV: pathway-derived functional interactions
Reactome functional interaction network. Organism: Homo sapiens.

- CTSV acts on [catalysis] CD74, HLA-DPA1, HLA-DPB1, HLA-DQA1, HLA-DQA2, HLA-DQB1, HLA-DQB2, HLA-DRA, HLA-DRB1, HLA-DRB3, HLA-DRB4, HLA-DRB5, MMP13, MMP7.
- CTSV is functionally linked, without direction, to [same complex, shared input] SERPINB13.